RASIP1: innate immunity interactions
Curated in InnateDB. Organism: Homo sapiens.

- HRAS physically interacts with RASIP1 (physical interaction). two hybrid, PMID 15031288; gst pull down, PMID 15031288; anti tag coimmunoprecipitation, fibroblast, PMID 15031288; pull down, PMID 15031288
- RAP2A physically interacts with RASIP1 (physical interaction). two hybrid, PMID 15031288